3-N-butyl-4,5-dihydrophthalide
Spodoptera litura, Comparative Toxicogenomics Database, MeSH C045855

Effects on cell and tissue processes:
- 3-N-butyl-4,5-dihydrophthalide results in decreased larval development (PMID 30057645)
